Organism: Homo sapiens

Complexes listed under this subunit:
- HT_SC_Cluster7: DDX3X, MRPS12, DDX3Y, DAP3, [this subunit], RPS15, MRPS10, MRPS35, MRPS5, MRPS11, MRPS15, MRPS21, MRPS6, MRPS9, AUH, HIBCH, METTL17, DDX4, MRPS17, MRPS7, MRPS2, MRPS16, MRPS18C, MRPS23 [Compleat]
- mitochondrial ribosomal small subunit: MRPS14, DAP3, [this subunit], RPS15, MRPS10, MRPS35, MRPS5, MRPS11, MRPS15, MRPS21, MRPS6, MRPS9, AUH, METTL17, MRPS17, MRPS7, MRPS2, MRPS16, MRPS18C, MRPS23, PPME1 [Compleat; PMID 12392552]

Subunit: RPS18